One subsystem of Pseudomonas aeruginosa UCBPP-PA14 (BioModels MODEL2106110001), a genome-scale metabolic model of Pseudomonas aeruginosa UCBPP-PA14: 13 reactions and 20 genes.

1. Glutamate dehydrogenase (NAD), EC 1.4.1.13, 1.4.1.3, 1.4.1.4
   H2O + NADP + L-Glutamate ⇌ NADPH + NH3 + 2-Oxoglutarate + H+  (cytosol)
   Genes: gdhA [PA14_60710]

2. NADS1m, EC 6.3.1.5
   ATP + NH3 + Deamido-NAD → NAD + PPi + AMP + H+  (cytosol)
   Genes: nadE [PA14_64980]

3. nitrite reductase (NO forming), EC 1.7.2.1
   H2O + Cytochrome c3+ + NO ⇌ 2 H+ + Nitrite + Cytochrome c2+  (cytosol)
   Genes: nirF [PA14_06720] and nirJ [PA14_06670] and nirL [PA14_06700] and nirS [PA14_06750]

4. Nitrite reductase (NADH), EC 1.7.1.15, 1.7.1.4
   3 NADH + 4 H+ + Nitrite ⇌ H2O + 3 NAD + NH4OH  (cytosol)
   Genes: nirB [PA14_41530] and nirD [PA14_41540]
   Note: *JAB 06/29/14 - most similar to nasD of B. subtilis, uses NADH, can potentially use NADPH but activity is much lower

5. 2-Nitropropane Dioxygenase, EC 1.13.11.32
   O2 + 2 2-Nitropropane ⇌ 2 H+ + 2 Nitrite + 2 Acetone  (cytosol)
   Genes: PA14_51080
   Note: *ASB 03/28/14 - tentative subsystem assignment

6. nitric-oxide reductase
   2 NO + Ubiquinol-8 ⇌ H2O + Nitrous oxide + Ubiquinone-8  (cytosol)
   Genes: norB [PA14_06830] and norC [PA14_06810]
   Note: *JAB 04/16/14 - fixed ub8 ref; ASB 03/25/14 - tentative subsystem assignment

7. nitric-oxide reductase
   Ubiquinol-9 + 2 NO ⇌ H2O + Nitrous oxide + Ubiquinone-9  (cytosol)
   Genes: norB [PA14_06830] and norC [PA14_06810]
   Note: *JAB 04/16/14 - ub8gequb9 fix; ASB 03/25/14 - tentative subsystem assignment

8. Nitrate reductase (Ubiquinol-8), EC 1.7.5.1, 1.7.99.4
   Nitrate + Ubiquinol-8 → H2O + Nitrite + Ubiquinone-8  (cytosol)
   Genes: napA [PA14_49250] or (narG [PA14_13780] and narH [PA14_13800] and narI [PA14_13830] and narJ [PA14_13810])
   Note: *PY 06/11/14 Changed rightarrow to rightarrow *JAB 04/16/14 - fixed ub8 ref; ASB 03/25/14 - tentative subsystem assignment

9. Nitrate reductase (Ubiquinol-9)
   Ubiquinol-9 + Nitrate → H2O + Nitrite + Ubiquinone-9  (cytosol)
   Genes: napA [PA14_49250] or (narG [PA14_13780] and narH [PA14_13800] and narI [PA14_13830] and narJ [PA14_13810])
   Note: *PY 06/11/14 Changed rightarrow to rightarrow *JAB 04/16/14 - ub8gequb9 fix; ASB 03/25/14 - tentative subsystem assignment

10. Histidase r, EC 4.3.1.3
   L-Histidine → NH3 + Urocanate  (cytosol)
   Genes: hutH [PA14_67320] or PA14_67260

11. carbamate hydro-lyase, EC 4.2.1.104
   H2O + Cyanate ⇌ Carbamate  (cytosol)
   Genes: cynS [PA14_37965]
   Note: no match in BM

12. Cyanate aminohydrolase, EC 4.2.1.104
   3 H+ + H2CO3 + Cyanate → 2 CO2 + NH3  (cytosol)
   Genes: cynS [PA14_37965]

13. HCO3 equilibration reaction, EC 4.2.1.1
   H+ + H2CO3 ⇌ H2O + CO2  (cytosol)
   Genes: cynT [PA14_37950]

Subsystem: Nitrogen metabolism